Organism: Latilactobacillus sakei (Lactobacillus sakei)

Member: Probable L-serine dehydratase, alpha chain, gene sdhA, UniProt Q48838, EC 4.3.1.17
  L-serine = pyruvate + NH4(+) [RHEA:19169]
  Cofactors: [4Fe-4S] cluster

Pathway: gluconeogenesis (carbohydrate biosynthesis) in Latilactobacillus sakei (Lactobacillus sakei).
